Metabolic pathway and enzyme gene expression difference of C1 compounds in the transcriptome group, Formaldehyde vs
Transcriptomic data reveals an auxiliary detoxification mechanism that alleviates formaldehyde stress in Methylobacterium sp. XJLW. Yunhai Shao, et al. BMC Genomics. 2024;25(NA). PMC11520086, F3

Metabolic pathway and enzyme gene expression difference of C1 compounds in the transcriptome group, Formaldehyde vs. Methanol. When formaldehyde is degraded, Major genes associated with methylotrophy, serine cycle, TCA cycle, and ethylmalonic acid pathway are downregulated. To compensate for this, the strain relies on partial upregulation of genes related to glycine, serine, and threonine metabolism, as well as ascorbic acid and aldoacid metabolism. These metabolic bypass pathways are interconnected through intermediate metabolites such as pyruvate and oxaloacetate. We propose the existence of uncharacterized pathway that bypass formaldehyde and formic acid intermediates, or minimize formic acid production, to assimilate methanol from formaldehyde dismutase into the enhanced bypass, constituting a novel auxiliary metabolic pathway. Red arrows: upregulation; Blue arrows: downregulation; Purple arrows: uncharacterized pathway, the newly identified methylotrophic genes are potential candidates for involvement; Green arrows: isozymes or enzyme clusters mediate a reaction that contains upregulated or downregulated genes simultaneously; Black arrows: no significant change; Black dashed arrows: unknown genes

Candidate Homo sapiens genes, from OCR of the figure and alias matching: GAR1, HYI, GCK, CIT
